Pathway figure: Comprehensive overview of IL-6 signaling pathways, associated inflammatory response, and schematic representation of IL-6/IL-6RA/gp130 complexes
Paper: New insights into protein–protein interaction modulators in drug discovery and therapeutic advance. Hossam Nada, et al. Signal Transduct Target Ther. 2024;9(NA). PMC11621763, F9

Caption: Comprehensive overview of IL-6 signaling pathways, associated inflammatory response, and schematic representation of IL-6/IL-6Rα/gp130 complexes. Created by Biorender
